Reaction: (S)-4-hydroxy-2-oxohexanoate (MNXM728765) = (2Z)-2-hydroxyhexa-2,5-dienoate (MNXM819493) + H2O (WATER)
Mass and charge balanced.
Compounds:
- (S)-4-hydroxy-2-oxohexanoate (MNXM728765; chebi:73142), C6H9O4, charge -1, SMILES CC[C@H](O)CC(=O)C(=O)[O-]
- (2Z)-2-hydroxyhexa-2,5-dienoate (MNXM819493; metacycM:CPD-22385), C6H7O3, charge -1, SMILES C=CC/C=C(\O)C(=O)[O-]
- H2O (WATER; mnx:WATER), H2O, charge 0, SMILES [H]O[H]

The same reaction in each source database:
- MetaCyc: (S)-4-hydroxy-2-oxohexanoate <= (2Z)-2-hydroxyhexa-2,5-dienoate + H2O

Names: 2-oxopent-4-enoate hydratase
EC numbers: 4.2.1.80 (2-oxopent-4-enoate hydratase)
Source identifiers: MetaCyc RXN-20764
MetaNetX MNXR165069
